Organism: Pseudomonas aeruginosa PAO1
Location: Cytoplasmic
General function: regulation of transcription, DNA-templated
Specific function: sequence-specific DNA binding transcription factor activity

## Gene Ontology
Function: sequence-specific DNA binding transcription factor activity
Process: regulation of transcription, DNA-templated

Protein: probable transcriptional regulator (PA4989)